SELP: pathway-derived functional interactions
Reactome functional interaction network. Organism: Homo sapiens.

- SELP is functionally linked, without direction, to [same complex, shared input] ITGAM, ITGB2, SELPLG.